Transcription factor: KMT2E (lysine methyltransferase 2E (inactive))
Species: Homo sapiens
Database: CollecTRI
Content: signed transcription factor to target gene interactions collected from curated and text-mined resources

Activated targets (4):
- CCNA2 (cyclin A2): GOA; PMID 23629655
- CDC6 (cell division cycle 6): GOA; PMID 23629655
- CDK1 (cyclin dependent kinase 1): GOA; PMID 23629655
- E2F1 (E2F transcription factor 1): GOA; PMID 23629655
